L-tryptophan biosynthesis in Shewanella baltica (strain OS155 / ATCC BAA-1091)

Class: Amino-acid biosynthesis

Sub-pathway: L-tryptophan from chorismate
Step 2 of 5: Anthranilate phosphoribosyltransferase, gene trpD (Sbal_2703), UniProt A3D628, EC 2.4.2.18
  N-(5-phospho-beta-D-ribosyl)anthranilate + diphosphate = 5-phospho-alpha-D-ribose 1-diphosphate + anthranilate [RHEA:11768]
  Cofactors: Mg(2+)
  Function: Catalyzes the transfer of the phosphoribosyl group of 5-phosphorylribose-1-pyrophosphate (PRPP) to anthranilate to yield N-(5'-phosphoribosyl)-anthranilate (PRA).
  Evidence for the pathway: by sequence model
Step 5 of 5: Tryptophan synthase alpha chain, gene trpA (Sbal_2706), UniProt A3D631, EC 4.2.1.20
  (1S,2R)-1-C-(indol-3-yl)glycerol 3-phosphate + L-serine = D-glyceraldehyde 3-phosphate + L-tryptophan + H2O [RHEA:10532]
  Evidence for the pathway: by sequence model
Step 5 of 5: Tryptophan synthase beta chain, gene trpB (Sbal_2705), UniProt A3D630, EC 4.2.1.20
  (1S,2R)-1-C-(indol-3-yl)glycerol 3-phosphate + L-serine = D-glyceraldehyde 3-phosphate + L-tryptophan + H2O [RHEA:10532]
  Cofactors: pyridoxal 5'-phosphate
  Evidence for the pathway: by sequence model
